ZINC32101539
Homo sapiens, Comparative Toxicogenomics Database, MeSH C000612733

ZINC32101539 results in decreased activity of protein:
- CYP1A1 (PMID 26994845)

Effects on cell and tissue processes:
- ZINC32101539 results in decreased cellular metabolic process, in Breast, Cell Line, Tumor (PMID 26994845)
